Type: protein
Organism: Homo sapiens

Targets:
[this protein] up-regulates ERBB2 (indirect). PMID 23723069
[this protein] up-regulates ERBB4 (indirect). PMID 23723069

Regulator: LRIG3
Identifier: Q6UXM1
Protein name: Leucine-rich repeats and immunoglobulin-like domains protein 3